Organism: Homo sapiens

Receptors in cell-cell communication lists:
1. LAG3 (Lymphocyte activation gene 3 protein): listed by ICELLNET v2; Checkpoint: Lag3; PMID 26927206, 22437870

Ligand: HLA-DPB2